Digoxin
organism not stated, Comparative Toxicogenomics Database, MeSH D004077

Interactions in context:
- ABCB1 protein affects the metabolism of Digoxin (PMID 23104431)
- Digoxin inhibits the reaction [Tetradecanoylphorbol Acetate results in increased expression of IFNG mRNA] (PMID 24603311)
- Digoxin inhibits the reaction [Tetradecanoylphorbol Acetate results in increased expression of IL2 mRNA] (PMID 24603311)

Effects on cell and tissue processes:
- Digoxin promotes the reaction [TAC1 protein results in increased histamine secretion mediated by immunoglobulin], in Peritoneum, Mast Cells, Cells, Cultured (PMID 7682972)
- Lanthanum inhibits the reaction [Digoxin promotes the reaction [TAC1 protein results in increased histamine secretion mediated by immunoglobulin]], in Peritoneum, Mast Cells, Cells, Cultured (PMID 7682972)
- Lithium inhibits the reaction [Digoxin promotes the reaction [TAC1 protein results in increased histamine secretion mediated by immunoglobulin]], in Peritoneum, Mast Cells, Cells, Cultured (PMID 7682972)
